Reaction: H(+) + 1,2 ditetradecanoylglycerol + ATP = ADP + dimyristoyl phosphatidic acid
Mass and charge balanced.
Compounds:
- H(+) (MNXM1; mnx:PROTON), H, charge 1, SMILES [H+]
- 1,2 ditetradecanoylglycerol (MNXM2902; chebi:83320), C31H60O5, charge 0, SMILES CCCCCCCCCCCCCC(=O)OCC(CO)OC(=O)CCCCCCCCCCCCC
- ATP (MNXM3; chebi:30616), C10H12N5O13P3, charge -4, SMILES NC1=NC=NC2=C1N=CN2[C@@H]1O[C@H](COP(=O)([O-])OP(=O)([O-])OP(=O)([O-])[O-])[C@@H](O)[C@H]1O
- ADP (MNXM40333; chebi:456216), C10H12N5O10P2, charge -3, SMILES NC1=NC=NC2=C1N=CN2[C@@H]1O[C@H](COP(=O)([O-])OP(=O)([O-])[O-])[C@@H](O)[C@H]1O
- dimyristoyl phosphatidic acid (MNXM737414; chebi:62085), C31H61O8P, charge 0, SMILES CCCCCCCCCCCCCC(=O)OCC(COP(=O)(O)O)OC(=O)CCCCCCCCCCCCC

The same reaction in each source database:
- BiGG: ADP C10H12N5O10P2 + H+ + 1,2-ditetradecanoyl-sn-glycerol 3-phosphate = 1,2-Diacyl-sn-glycerol (ditetradecanoyl, n-C14:0) + ATP C10H12N5O13P3
- VMH: ATP + 1,2-Diacyl-sn-glycerol (ditetradecanoyl, n-C14:0) => h + ADP + 1,2-ditetradecanoyl-sn-glycerol 3-phosphate

Names: Diacylglycerol kinase (n-C14:0)

Source identifiers: BiGG DAGK140, VMH DAGK140
MetaNetX MNXR97092
